XRCC1: pathway-derived functional interactions
Reactome functional interaction network. Organism: Homo sapiens.

XRCC1 acts on [catalysis] AQR, CCNH, CDK7, CUL4A, CUL4B, DDB1, ERCC2, ERCC3, ERCC6, ERCC8, GTF2H1, GTF2H2, GTF2H3, GTF2H4, GTF2H5, ISY1, MNAT1, PCNA, POLD1, POLD2, POLD3, POLD4, POLK, POLR2A, POLR2B, POLR2C, POLR2D, POLR2E, POLR2F, POLR2G, POLR2H, POLR2I, POLR2J, POLR2K, POLR2L, PPIE, PRPF19, RBX1, RFC1, RFC2, RFC3, RFC4, RFC5, RPA1, RPA2, RPA3, RPS27A, TCEA1, UBA52, UBB, UBC, USP7, UVSSA, XAB2, ZNF830.
XRCC1 is functionally linked, without direction, to [same complex, shared input] MRE11, NBN, NEIL1, PNKP, POLB, RAD50, RBBP8.
XRCC1 is functionally linked, without direction, to [same complex] LIG3.